RHEA:80203: 4-hydroxylaminobenzoate + H2O + H(+) = 3,4-dihydroxybenzoate + NH4(+)

Left side:
- 4-hydroxylaminobenzoate [4-(hydroxyamino)benzoate]: CHEBI:231457; formula C7H6NO3, charge -1; SMILES O=C([O-])c1ccc(NO)cc1
- H2O [water]: CHEBI:15377; formula H2O, charge 0; SMILES O
- H(+) [hydron]: CHEBI:15378; formula H, charge 1; SMILES [H+]
Right side:
- 3,4-dihydroxybenzoate: CHEBI:36241; formula C7H5O4, charge -1; SMILES O=C([O-])c1ccc(O)c(O)c1
- NH4(+) [ammonium]: CHEBI:28938; formula H4N, charge 1; SMILES [NH4+]
Reaction SMILES (left to right): O=C([O-])C1=CC=C(NO)C=C1.[H]O[H].[H+]>>O=C([O-])C1=CC(O)=C(O)C=C1.[H][N+]([H])([H])[H]
Status: approved, chemically balanced.
Cross-references: MetaCyc R365-RXN

Enzymes curated in Swiss-Prot (2 proteins, 2 organisms):
- Nocardioides sp. (strain LMS-CY): pnbB, 4-hydroxylaminobenzoate lyase (P0DXG7; physiological direction left-to-right; experimental; PMID:34554625)
- Pseudomonas putida (Arthrobacter siderocapsulatus): pnbB, 4-hydroxylaminobenzoate lyase (Q9FD33; physiological direction left-to-right; experimental; PMID:11157934)

Literature: PMID:11157934
